Text mining of the figure suggests these Homo sapiens genes: IRS1, NOX4, XIAP, NLRP3, MNT, TXNIP, MTOR, IL16, CD36, TLR4, TLR6
Text mining of the figure suggests these Mus musculus genes: Nox4, Xiap, sal, Nlrp3, Mnt, Txnip, Mtor, Il16, Cd36, Tlr4, Tlr6

Caption: The NLRP3 inflammasome pathway associated with potential blockade sites of various pharmacological inhibitors to treat fibrosis. NLRP3 (NOD-, LRR- and pyrin domain-containing 3) inflammasome in liver fibsosis could be inhibited by NLRP3 inflammasome assembly inhibitors andrographolide (4) and oridonin (3, targeting the NACHT domain in NLRP3), mitochondrial DNA (mt DNA) de novo synthesis inhibitor sweroside (1), P2X purinoceptor 7 (P2X7) inhibitor 25-OCH3-PPD (6), Nrf2 pathway promotor quercetin (12) and pelargonidin (18), and platelet-derived growth factor-β receptor (PDGF-βR) inhibitor tetramethylpyrazine (25); NLRP3 inflammasome in renal fibsosis could be inhibited by nuclear factor (NF)-κB pathway inhibitors artemisinin (2), compound K (7), and icariin (17), Nrf2 pathway promotor astaxanthin (27), nicotinamide adenine dinucleotide phosphate oxidase 4 (NOX4) inhibitor ginsenoside Rg1 (8), ROS production inhibitor dihydroquercetin (13), autophagy activator pterostilbene (20), and X-linked inhibitor of apoptosis protein (XIAP) suppressant (22); NLRP3 inflammasome in cardiac fibsosis could be inhibited by NLRP3 inflammasome assembly inhibitor triptolide (5), CD36 inhibitor cinnamaldehyde (26), and TXNIP suppressant of crude extract salvianolates (Sal); NLRP3 inflammasome in pulmonary fibsosis could be inhibited by NLRP3 inflammasome assembly inhibitor lycorine (23, targeting the PYD of ASC), autophagy activator resveratrol (19), and NF-κB pathway inhibitor polydatin (21); NLRP3 inflammasome in synovial tissue fibsosis could be inhibited by hypoxia-inducible factors (HIF)-1α pathway inhibitor casticin (14); NLRP3 inflammasome in pancreatic fibrosis might be inhibited by autophagy activator saikosaponin A (10).
Paper: Natural Products that Target the NLRP3 Inflammasome to Treat Fibrosis. Nan Ding, et al. Front Pharmacol. 2020;11:591393. PMC7773645, F1
Pathway figure: NLRP3 inflammasome pathway associated with potential blockade sites of various pharmacological inhibitors to treat fibrosis
